A KEGG ortholog group

## Functional classification
- KEGG Orthology (KO) > Brite Hierarchies > Protein families: signaling and cellular processes > Transporters
- Transporters > Other transporters > Accessory factors involved in transport

The ortholog described above: stomatin-like protein 1
KEGG ortholog K26391
Symbol: STOML1, SLP1

## Genes in model organisms
- Homo sapiens (human): STOML1
- Mus musculus (house mouse): Stoml1
- Caenorhabditis elegans (nematode): unc-24
- Rattus norvegicus (rat): Stoml1
- Danio rerio (zebrafish): stoml1

## Cross-references
- TC: 8.A.21.1

## References
- Seidel G and Prohaska R. Molecular cloning of hSLP-1, a novel human brain-specific member of the band 7/MEC-2 family similar to Caenorhabditis elegans UNC-24. Gene 225:23-9 (1998) PMID:9931417
